A compound

Properties
  Formula: C20H30N2O3
  Exact mass: 346.2256
  Mol weight: 346.46

Reactions
  2-Methylbut-2-enoyl-CoA + 13-Hydroxylupanine <=> CoA + this compound (R04205, EC 2.3.1.93)

Pathways
  Tropane, piperidine and pyridine alkaloid biosynthesis (map00960)

Classification
  Phytochemical compounds > Alkaloids > Alkaloids derived from lysine > Quinolizidine alkaloids

This compound is 13-(2-Methylcrotonoyl)oxylupanine.
KEGG compound C04170
Also called: 13-(2-Methylcrotonoyl)oxylupinine; (+)-13alpha-Tigloyloxylupanine

Cross-references
  PubChem: 6851
  ChEBI: 18360
  NIKKAJI: J586.876I
